De novo sphingomyelin synthesis with regulation (Human) CerS5 Recon4IMD
GO-CAM causal activity model. Organism: Homo sapiens.
Normal CERT Function and Regulation: Sphingolipids are crucial for membrane structure, signal transduction, and brain development and function, with their metabolism tightly regulated by homeostatic circuits. The ceramide transporter (CERT) plays a central role in sphingolipid biosynthesis by transferring ceramide (Cer) from the endoplasmic reticulum (ER) to the trans-Golgi membrane, where it is converted to sphingomyelin (SM). Under normal conditions, when sufficient rates of SM production are reached, CERT is phosphorylated and undergoes a conformational change that inactivates it, leading to its redistribution from membranes to the cytosol. This phosphorylation cycle involves protein kinase D (PKD) initiating phosphorylation at p.S132, followed by CSNK1G2 (casein kinase 1 γ 1) phosphorylating other sites in the serine-rich region (SRR), and the ER phosphatase PP2Cε reversing this action.
Gene products: CERS5, CERT1, CSNK1G2, DEGS1, KDSR, ORMDL2, OSBP, PI4KB, PITPNM1, PLEKHA8, PPM1L, PRKD1, SACM1L, SGMS1, SPTLC1, SPTLC2, SPTSSA, UGCG, VAPA

Activities in causal order:
1. diacylglycerol-dependent serine/threonine kinase activity, enabled by PRKD1 [PMID 11729268]
   occurs in: Golgi trans cisterna membrane [PMID 11729268]
   part of: ER to Golgi ceramide transport (part of sphingomyelin biosynthetic process) [PMID 11729268]
   small-molecule activator (+): 1,2-diacyl-sn-glycerol (located in cytoplasmic side of Golgi membrane)
   directly negatively regulates (-) step 19 (CERT1 ceramide transfer activity) [PMID 17591919]
   directly positively regulates (+) step 17 (OSBP phosphatidylinositol-4-phosphate-cholesterol exchange activity) [PMID 11729268]
2. phosphatidylinositol kinase activity, enabled by PI4KB [PMID 24209621]
   phosphatidylinositol (located in cytoplasmic side of trans-Golgi network membrane) => 1-phosphatidyl-1D-myo-inositol 4-phosphate(3-) (located in cytoplasmic side of trans-Golgi network membrane) [PMID 24209621]
   occurs in: cytoplasmic side of trans-Golgi network membrane [PMID 24209621]
   part of: regulation of intracellular cholesterol transport [PMID 24209621]
3. phosphatidylinositol-4-phosphate phosphatase activity, enabled by SACM1L [PMID 24209621]
   1-phosphatidyl-1D-myo-inositol 4-phosphate(3-) (located in cytoplasmic side of endoplasmic reticulum membrane) => phosphatidylinositol (located in cytoplasmic side of endoplasmic reticulum membrane) [PMID 24209621]
   occurs in: cytoplasmic side of endoplasmic reticulum membrane [PMID 24209621]
   part of: regulation of intracellular cholesterol transport [PMID 24209621]
4. phosphatidylinositol transfer activity, enabled by PITPNM1 [PMID 10531358]
   phosphatidylinositol (located in cytoplasmic side of endoplasmic reticulum membrane) => phosphatidylinositol (located in cytoplasmic side of trans-Golgi network membrane) [PMID 10531358]
   occurs in: endoplasmic reticulum-trans-Golgi network membrane contact site [PMID 24209621]
   part of: phosphatidylinositol 4-phosphate biosynthetic process [PMID 10531358]
5. protein serine/threonine kinase activity, enabled by CSNK1G2 [PMID 19005213]
   input: CERT1 [PMID 40744120]
   occurs in: endoplasmic reticulum membrane [PMID 40744120]
   part of: ceramide biosynthetic process [PMID 40744120]
   directly negatively regulates (-) step 19 (CERT1 ceramide transfer activity) [PMID 19005213]
6. protein-membrane adaptor activity, enabled by VAPA [PMID 18165232]
   occurs in: endoplasmic reticulum membrane [PMID 18165232]
   part of: regulation of intracellular lipid transport [PMID 18165232]
   directly positively regulates (+) step 7 (PPM1L protein serine/threonine phosphatase activity) [PMID 18165232]
7. protein serine/threonine phosphatase activity, enabled by PPM1L [PMID 18165232]
   occurs in: endoplasmic reticulum membrane [PMID 18165232]
   part of: regulation of intracellular lipid transport [PMID 18165232]
   directly positively regulates (+) step 19 (CERT1 ceramide transfer activity) [PMID 17591919]
8. lipid sensor activity, enabled by ORMDL2 [PMID 40744120]
   occurs in: endoplasmic reticulum membrane [PMID 12093374]
   part of: negative regulation of ceramide biosynthetic process [PMID 25691431]
   small-molecule activator (+): N-hexadecanoylsphingosine (located in cytoplasmic side of endoplasmic reticulum membrane)
   directly negatively regulates (-) step 9 (serine palmitoyltransferase complex serine C-palmitoyltransferase activity) [PMID 20182505]
9. serine C-palmitoyltransferase activity, enabled by serine palmitoyltransferase complex (made of SPTLC1, SPTLC2, SPTSSA) [PMID 19416851]
   input: palmitoyl-CoA(4-) (located in cytoplasmic side of endoplasmic reticulum membrane) [PMID 19416851]; L-serine zwitterion (located in cytosol (part of cytoplasmic side of endoplasmic reticulum membrane)) [PMID 19416851]
   occurs in: cytoplasmic side of endoplasmic reticulum membrane [PMID 19416851]
   part of: ceramide biosynthetic process (part of sphingomyelin biosynthetic process) [PMID 19416851]
   provides input for step 10 (KDSR 3-dehydrosphinganine reductase activity) [PMID 19416851]
10. 3-dehydrosphinganine reductase activity, enabled by KDSR [PMID 36170811]
   occurs in: cytoplasmic side of endoplasmic reticulum membrane [PMID 19416851]
   part of: ceramide biosynthetic process (part of sphingomyelin biosynthetic process) [PMID 16120614]
   provides input for step 11 (CERS5 sphingosine N-acyltransferase activity) [PMID 36170811]
11. sphingosine N-acyltransferase activity, enabled by CERS5 [PMID 29632068]
   input: palmitoyl-CoA(4-) (located in cytoplasmic side of endoplasmic reticulum membrane) [PMID 29632068]
   occurs in: cytoplasmic side of endoplasmic reticulum membrane [PMID 36170811]
   part of: ceramide biosynthetic process (part of sphingomyelin biosynthetic process) [PMID 36170811]
   provides input for step 12 (DEGS1 sphingolipid delta-4 desaturase activity) [PMID 29632068]
12. sphingolipid delta-4 desaturase activity, enabled by DEGS1 [PMID 30620338]
   occurs in: cytoplasmic side of endoplasmic reticulum membrane [PMID 16120614]
   output: N-hexadecanoylsphingosine (located in cytoplasmic side of endoplasmic reticulum membrane) [PMID 30620338]
   part of: ceramide biosynthetic process (part of sphingomyelin biosynthetic process) [PMID 16120614]
13. sphingomyelin synthase activity, enabled by SGMS1 [PMID 30242129]
   N-hexadecanoylsphingosine (located in cytoplasmic side of cis-Golgi network membrane) + phosphatidylcholine(1+) (located in lumenal side of trans-Golgi cisternae membrane) => N-hexadecanoylsphingosine-1-phosphocholine (located in lumenal side of trans-Golgi network membrane) + 1,2-diacyl-sn-glycerol (located in cytoplasmic side of Golgi membrane) [PMID 30242129]
   occurs in: Golgi trans cisterna membrane [PMID 30242129]
   part of: sphingomyelin biosynthetic process [PMID 30242129]
   directly negatively regulates (-) step 14 (UGCG ceramide glucosyltransferase activity) [PMID 30242129]
14. ceramide glucosyltransferase activity, enabled by UGCG [PMID 30242129]
   UDP-alpha-D-glucose(2-) (located in cytosol) + N-hexadecanoylsphingosine (located in cytoplasmic side of endoplasmic reticulum membrane) => beta-D-glucosylceramide (located in cytoplasmic side of cis-Golgi network membrane) [PMID 30242129]
   occurs in: cytoplasmic side of cis-Golgi network membrane [PMID 30242129]
   part of: glucosylceramide biosynthetic process [PMID 8643456]
15. glycolipid transfer activity, enabled by PLEKHA8 [PMID 17687330]
   beta-D-glucosylceramide (located in cytoplasmic side of cis-Golgi network membrane) => beta-D-glucosylceramide (located in cytoplasmic side of trans-Golgi network membrane) [PMID 17687330]
   occurs in: cytosol [GO_REF:0000033]
   part of: globoside biosynthetic process [PMID 23913272]
16. protein-membrane adaptor activity, enabled by VAPA [PMID 24209621]
   occurs in: endoplasmic reticulum membrane [PMID 24209621]
   part of: regulation of intracellular cholesterol transport [PMID 24209621]
   directly positively regulates (+) step 17 (OSBP phosphatidylinositol-4-phosphate-cholesterol exchange activity) [PMID 24209621]
17. phosphatidylinositol-4-phosphate-cholesterol exchange activity, enabled by OSBP [PMID 24209621]
   1-phosphatidyl-1D-myo-inositol 4-phosphate(3-) (located in cytoplasmic side of trans-Golgi network membrane) + cholesterol (located in cytoplasmic side of endoplasmic reticulum membrane) => 1-phosphatidyl-1D-myo-inositol 4-phosphate(3-) (located in cytoplasmic side of endoplasmic reticulum membrane) + cholesterol (located in cytoplasmic side of trans-Golgi network membrane) [PMID 24209621]
   occurs in: endoplasmic reticulum-trans-Golgi network membrane contact site [PMID 24209621]
   part of: regulation of intracellular cholesterol transport [PMID 24209621]
18. protein-membrane adaptor activity, enabled by VAPA [PMID 18165232]
   occurs in: endoplasmic reticulum membrane [PMID 18165232]
   part of: ceramide biosynthetic process [PMID 18165232]
   directly positively regulates (+) step 19 (CERT1 ceramide transfer activity) [PMID 18165232]
19. ceramide transfer activity, enabled by CERT1 [PMID 15596449]
   N-hexadecanoylsphingosine (located in cytoplasmic side of endoplasmic reticulum membrane) => N-hexadecanoylsphingosine (located in cytoplasmic side of cis-Golgi network membrane) [PMID 15596449]
   occurs in: cytosol [PMID 39106189]
   part of: sphingomyelin biosynthetic process [PMID 39106189]